Relations of Homo sapiens SPRR1A in Comparative Toxicogenomics Database, through Pathway Commons

SPRR1A is affected by 17beta-estradiol [PMID 15289156, 19619570]; 2,3,7,8-tetrachlorodibenzodioxine [PMID 17035482, 19619570, 21835898, 37788135]; 2,3-dimethoxynaphthalene-1,4-dione [PMID 37788135]; 5-fluorouracil [PMID 16584549]; 8-Br-cAMP [PMID 22079614]; N(alpha)-methyl-L-tryptophan [PMID 31054353]; aflatoxin B1 [PMID 27153756]; all-trans-retinoic acid [PMID 25240866]; atrazine [PMID 22378314]; benzo[a]pyrene [PMID 27901495]; cadmium atom [PMID 35301059]; calcitriol [PMID 16002434]; deoxynivalenol [PMID 33890134]; dipotassium bis[mu-tartrato(4-)]diantimonate(2-) trihydrate [PMID 28713220]; endosulfan [PMID 28108160, 29391264]; hydralazine [PMID 17183730]; lasalocid [PMID 37788135]; nickel atom [PMID 25583101]; permethrin [PMID 37047231]; phorbol 13-acetate 12-myristate [PMID 8617999, 10866668, 11485391]; sodium arsenate [PMID 11485391]; sodium arsenite [PMID 11485391, 28713220, 34032870, 37682722]; valproic acid [PMID 17183730].